Type: protein
Organism: Homo sapiens

Curated causal relations that act on it:
1. Ub:E2 (complex: E2 conjugating enzyme, Ubiquitin) up-regulates the activity of [this protein] by ubiquitination.
  Evidence (PMID 34199813; Homo sapiens): The ubiquitination process is mediated sequentially by three classes of enzymes consisting of a Ub-activating enzyme E1, a Ub-conjugating enzyme E2, and a Ub ligase E3. Ub is first activated by E1 in an adenosine 5′-triphosphate (ATP)-dependent manner t

Regulated entity: DTX3
Identifier: Q8N9I9
Protein name: E3 ubiquitin-protein ligase DTX3